A drug

[Properties]
- Formula: C19H23ClN2S. HCl
- Exact mass: 382.1037
- Mol weight: 383.38

[Efficacy]
- Antipsychotic, Muscle relaxant, Neuroleptic

[Class]
- Neuropsychiatric agent
- DG03200  Antipsychotic agent
- DG01905  Phenothiazine antipsychotics

This drug is Chlorproethazine hydrochloride.
KEGG drug D07685
Also called: Neuriplege (TN)

[Classification]
- Anatomical Therapeutic Chemical (ATC) classification > N NERVOUS SYSTEM > N05 PSYCHOLEPTICS > N05A ANTIPSYCHOTICS > N05AA Phenothiazines with aliphatic side-chain > N05AA07 Chlorproethazine
- Drug groups > Neuropsychiatric agent > DG03200  Antipsychotic agent > DG01905  Phenothiazine antipsychotics > DG00873  Chlorproethazine

[Comment]
- Phenothiazine derivative
- ATC code: N05AA07
- Chemical structure group: DG00873

[Cross-references]
- CAS: 4611-02-3
- PubChem: 51091986
- LigandBox: D07685
- J-GLOBAL: J300.537B
